RHEA:64860: (E)-5-hydroxyferuloyl-CoA + S-adenosyl-L-methionine = (E)-sinapoyl-CoA + S-adenosyl-L-homocysteine + H(+)

Participants:
- (E)-5-hydroxyferuloyl-CoA [(E)-5-hydroxyferuloyl-CoA(4−)]: CHEBI:156249; formula C31H40N7O20P3S, charge -4; SMILES COc1cc(/C=C/C(=O)SCCNC(=O)CCNC(=O)C(O)C(C)(C)COP(=O)([O-])OP(=O)([O-])OC[C@H]2O[C@@H](n3cnc4c(N)ncnc43)[C@H](O)[C@@H]2OP(=O)([O-])[O-])cc(O)c1O
- S-adenosyl-L-methionine [S-adenosyl-L-methionine zwitterion]: CHEBI:59789; formula C15H23N6O5S, charge 1; SMILES C[S+](CC[C@H]([NH3+])C(=O)[O-])C[C@H]1O[C@@H](n2cnc3c(N)ncnc32)[C@H](O)[C@@H]1O
- (E)-sinapoyl-CoA [sinapoyl-CoA(4−)]: CHEBI:57393; formula C32H42N7O20P3S, charge -4; SMILES COc1cc(/C=C/C(=O)SCCNC(=O)CCNC(=O)[C@H](O)C(C)(C)COP(=O)([O-])OP(=O)([O-])OC[C@H]2O[C@@H](n3cnc4c(N)ncnc43)[C@H](O)[C@@H]2OP(=O)([O-])[O-])cc(OC)c1O
- S-adenosyl-L-homocysteine [S-adenosyl-L-homocysteine zwitterion]: CHEBI:57856; formula C14H20N6O5S, charge 0; SMILES Nc1ncnc2c1ncn2[C@@H]1O[C@H](CSCC[C@H]([NH3+])C(=O)[O-])[C@@H](O)[C@H]1O
- H(+) [hydron]: CHEBI:15378; formula H, charge 1; SMILES [H+]
Reaction SMILES (left to right): COC1=C(O)C(O)=CC(/C=C/C(=O)SCCNC(=O)CCNC(=O)C(O)C(C)(C)COP(=O)([O-])OP(=O)([O-])OC[C@H]2O[C@@H](N3C=NC4=C(N)N=CN=C43)[C@H](O)[C@@H]2OP(=O)([O-])[O-])=C1.C[S+](CC[C@H]([NH3+])C(=O)[O-])C[C@H]1O[C@@H](N2C=NC3=C2N=CN=C3N)[C@H](O)[C@@H]1O>>COC1=CC(/C=C/C(=O)SCCNC(=O)CCNC(=O)[C@H](O)C(C)(C)COP(=O)([O-])OP(=O)([O-])OC[C@H]2O[C@@H](N3C=NC4=C3N=CN=C4N)[C@H](O)[C@@H]2OP(=O)([O-])[O-])=CC(OC)=C1O.NC1=NC=NC2=C1N=CN2[C@@H]1O[C@H](CSCC[C@H]([NH3+])C(=O)[O-])[C@@H](O)[C@H]1O.[H+]
Status: approved, chemically balanced.
Cross-references: MetaCyc RXN-1123; KEGG R06578

Enzymes curated in Swiss-Prot (3 proteins, 1 organisms):
- Petunia hybrida (Petunia): CCOAOMT3, Caffeoyl-CoA O-methyltransferase 3 (A0A0S2UWA5; physiological direction left-to-right; experimental; PMID:26620524); CCOAOMT1, Caffeoyl-CoA O-methyltransferase 1 (A0A0S2UWC9; physiological direction left-to-right; experimental; PMID:26620524); CCOAOMT2, Caffeoyl-CoA O-methyltransferase 2 (A0A0S2UWT1; physiological direction left-to-right; experimental; PMID:26620524)

Literature: PMID:26620524
